Relations of Homo sapiens MTM1 in HumanCyc, through Pathway Commons
Pathway Commons derived these pairs by rule from the database's reactions. Any PMIDs belong to those reactions, and may not test the pair.

MTM1 catalyses a step that precedes the step catalysed by SELENOO [PMID 30270044]; TPST1 [PMID 9501187]; TPST2.